Pathway figure: The native Trichosporon oleaginosus metabolic pathway is shown with solid lines
Paper: New kids on the block: emerging oleaginous yeast of biotechnological importance. Allison Yaguchi, et al. AIMS Microbiol. 2017;3(2):227-247. PMC6605006, F1
Text mining of the figure suggests these Homo sapiens genes: IGKV2D-19, IGKV3D-20, IGKV6D-41, TSPAN7, ZNF2, IGKV1-32

Caption: The native Trichosporon oleaginosus metabolic pathway is shown with solid lines. Engineered genes are represented with dashed lines. To enhance ALA production, a bi-functional Δ12/ω3 fatty acid desaturase (Fm1) from Fusarium moniliforme was genomically integrated. A Δ9 elongase (IgASE2) from Isochrysis galbana converted ALA to EDA and ETA. CLA was made by integrating linoleic acid isomerase (PAI) from Propionibacterium acnes.
